Caption: Pharmacological activation of ClpP by ZG111, ONC201, and ONC212 induces mitochondrial dysfunction in PDAC. Mechanistic effects include inhibition of OXPHOS, mitochondrial collapse, ATP depletion, cell cycle arrest, and ROS accumulation associated with ER stress and activation of the JNK/c-Jun pathway. ClpP expression also correlates with patient overall survival, highlighting its dual role as a prognostic biomarker and therapeutic target
Paper: Mitochondrial Protease ClpP: Cancer Marker and Drug Target. Domenico Armenise, et al. Pharmaceuticals (Basel). 2025 Oct;18(10). PMC12567467, F5
Pathway figure: Pharmacological activation of ClpP by ZG111, ONC201, and ONC212 induces mitochondrial dysfunction in PDAC
